cryptic adenine deaminase (adeD, UniProt P31441)

Organism: Escherichia coli K-12
EC: 3.5.4.2
Copies in the complex: 2

Function
AdeD is a substrate-specific adenine deaminase. In wild-type cells, levels of adenine deaminase are too low to satisfy the cellular purine requirement. Two metal ions per subunit are required for optimal adenine deaminase activity, and either Mn2+ or Fe2+ can satisfy this metal requirement. The catalytically active Fe/Fe enzyme contains two high-spin ferrous iron ions. Site-directed mutagenesis of His92, His214, His235 and Glu185 result in loss of catalytic activity and metal binding, and certain mutations in His90 result in loss of metal binding. A reaction mechanism has been proposed. Ferrous iron-containing enzyme also has catalase activity; exposure to hydrogen peroxide eventually damages the enzyme by oxygenation of various amino acid residues, and its adenine deaminase activity is concurrently lost. Superoxide formation can also be measured. AdeD expression appears to be induced by the presence of high amounts of adenine in the culture medium. Transcription of ade can be activated by various promoter mutations and is repressed more than 10-fold by the H-NS protein in wild type. (EcoCyc)

Reactions catalysed
2 Hydrogen peroxide => 2 Water + Oxygen